Curated chemical-gene interactions, Comparative Toxicogenomics Database
Organism: Homo sapiens

The compound affects the localization of protein:
- CTBP1, CTBP2 (PMID 18184656)

The compound results in increased expression of mRNA:
- CYP17A1 (PMID 18184656)

Interactions in context:
- [the compound co-treated with Glucose] results in increased phosphorylation of ACACA protein (PMID 19071085)
- the compound inhibits the reaction [CTBP1 protein binds to CTBP2 protein] (PMID 18184656)
- the compound inhibits the reaction [CTBP1 protein binds to NR5A1 protein] (PMID 18184656)
- the compound promotes the reaction [CTBP1 protein binds to CYP17A1 promoter] (PMID 18184656)
- the compound promotes the reaction [CTBP2 protein binds to CYP17A1 promoter] (PMID 18184656)
- the compound promotes the reaction [NR5A1 protein binds to CYP17A1 promoter] (PMID 18184656)
- DEK protein results in decreased chemical synthesis of and results in decreased secretion of the compound (PMID 28558019)
- the compound inhibits the reaction [FASL protein results in increased chemical synthesis of Hydrogen Peroxide] (PMID 17724027)
- the compound inhibits the reaction [[Deoxyglucose co-treated with Glucose deficiency] results in decreased activity of KCNH2 protein] (PMID 12531891)
- [the compound co-treated with Glucose] results in decreased acetylation of PPARGC1A protein (PMID 19071085)
- [Glucose deficiency co-treated with Galactose co-treated with Amino Acids co-treated with the compound] inhibits the reaction [Resveratrol results in increased expression of SIRT1 protein] (PMID 27358235)
- [the compound co-treated with Glucose] results in increased expression of and results in increased activity of SIRT1 protein (PMID 19071085)
- the compound inhibits the reaction [SLC16A1 protein results in increased uptake of Butyrates] (PMID 19023563)
- the compound inhibits the reaction [SLC16A1 protein results in increased uptake of Lactic Acid] (PMID 15804185)
- the compound inhibits the reaction [SOD1 protein mutant form promotes the reaction [cupric chloride results in increased abundance of Peroxides]] (PMID 15812313)
- the compound inhibits the reaction [SOD1 protein mutant form results in increased susceptibility to cupric chloride] (PMID 15812313)

Effects on cell and tissue processes:
- the compound inhibits the reaction [[[epigallocatechin gallate results in decreased activity of ENOX2 protein] which results in increased abundance of NAD] which results in increased apoptotic process], in HeLa Cells (PMID 20518072)
- the compound inhibits the reaction [[[phenoxodiol results in decreased activity of ENOX2 protein] which results in increased abundance of NAD] which results in increased apoptotic process], in HeLa Cells (PMID 20518072)
- the compound inhibits the reaction [tert-Butylhydroperoxide results in increased cell death], in U937 Cells (PMID 10486581)
- [[Vehicle Emissions results in increased abundance of Air Pollutants] which affects cellular metabolic process] which affects the abundance of the compound, in Lung (PMID 37141245)
- [the compound co-treated with Uridine co-treated with Ethidium] results in decreased cellular respiration, in U937 Cells (PMID 37659621)
- [Acetaminophen affects glucose metabolic process] which results in decreased abundance of the compound, in Hep G2 Cells (PMID 30552463)
- [[Glucose deficiency co-treated with Galactose co-treated with the compound] results in increased mitochondrial ATP synthesis coupled electron transport] which results in increased susceptibility to Doxorubicin, in Mammary Glands, Human, Cell Line, Tumor (PMID 25997894)
- [Glucose deficiency co-treated with Galactose co-treated with Amino Acids co-treated with the compound] results in increased positive regulation of glycolytic process, in Mammary Glands, Human, Cell Line, Tumor (PMID 27358235)
- [Glucose deficiency co-treated with Galactose co-treated with Amino Acids co-treated with the compound] results in increased positive regulation of mitochondrial ATP synthesis coupled electron transport, in Mammary Glands, Human, Cell Line, Tumor (PMID 27358235)
- [Glucose deficiency co-treated with Galactose co-treated with Amino Acids co-treated with the compound] inhibits the reaction [Resveratrol results in decreased positive regulation of mitochondrial membrane potential], in Mammary Glands, Human, Cell Line, Tumor (PMID 27358235)
- the compound results in increased positive regulation of reactive oxygen species biosynthetic process, in HEK293 Cells (PMID 12531891)
- [bisphenol AF affects pyruvate biosynthetic process] which results in increased secretion of the compound, in Hep G2 Cells (PMID 31121516)
- [[4-phenyl-5-(4-nitrocinnamoyl)-1,3,4-thiadiazolium-2-phenylamine co-treated with Glucose] affects pyruvate metabolic process] which results in decreased abundance of the compound, in Brain, Cell Line, Tumor (PMID 35420333)
- [Arsenic Trioxide affects pyruvate metabolic process] which results in decreased abundance of the compound, in Bone and Bones, Cell Line, Tumor (PMID 38160894)
- Arsenic Trioxide promotes the reaction [[Ascorbic Acid affects pyruvate metabolic process] which results in decreased abundance of the compound], in Bone and Bones, Cell Line, Tumor (PMID 38160894)
- [[Arsenic Trioxide results in increased susceptibility to Ascorbic Acid] which affects pyruvate metabolic process] which results in decreased abundance of the compound, in Bone and Bones, Cell Line, Tumor (PMID 38160894)
- [Ascorbic Acid affects pyruvate metabolic process] which results in decreased abundance of the compound, in Bone and Bones, Cell Line, Tumor (PMID 38160894)
- Ascorbic Acid promotes the reaction [[Arsenic Trioxide affects pyruvate metabolic process] which results in decreased abundance of the compound], in Bone and Bones, Cell Line, Tumor (PMID 38160894)
- [[Ascorbic Acid results in increased susceptibility to Arsenic Trioxide] which affects pyruvate metabolic process] which results in decreased abundance of the compound, in Bone and Bones, Cell Line, Tumor (PMID 38160894)
- [Ivermectin results in increased pyruvate metabolic process] which results in decreased abundance of the compound, in Neuroglia, Cell Line, Tumor (PMID 34904774)
- [Niclosamide affects pyruvate metabolic process] which results in increased abundance of the compound, in Neurons, Cell Line, Transformed, Intracellular Space (PMID 36318118)
- [Propofol affects pyruvate metabolic process] which results in increased abundance of the compound, in Ovary, Cell Line, Tumor (PMID 36207479)
- [Sevoflurane affects pyruvate metabolic process] which results in increased abundance of the compound, in Ovary, Cell Line, Tumor (PMID 36207479)
- [sodium arsenite affects pyruvate metabolic process] which results in increased abundance of the compound, in Hep G2 Cells (PMID 38734222)
- [Uranium affects pyruvate metabolic process] which results in increased secretion of the compound, in Kidney Tubules, Proximal, Epithelial Cells, Cell Line (PMID 35525329)
- [the compound co-treated with Uridine co-treated with Ethidium] inhibits the reaction [[arsenite affects reactive oxygen species metabolic process] which results in increased abundance of Superoxides], in U937 Cells, Mitochondria (PMID 37659621)
- [the compound co-treated with Uridine co-treated with Ethidium] inhibits the reaction [Rotenone inhibits the reaction [[arsenite affects reactive oxygen species metabolic process] which results in increased abundance of Reactive Oxygen Species]], in U937 Cells (PMID 37659621)

Compound: Pyruvic Acid (MeSH D019289)
